# RARG (retinoic acid receptor gamma)

Organism: Homo sapiens
Source: CollecTRI
Content: signed transcription factor to target gene interactions collected from curated and text-mined resources

Activated targets (7):
- TGM4 (transglutaminase 4): ExTRI, NTNU curated; PMID 22362749
- MEIS1 (Meis homeobox 1): ExTRI, NTNU curated; PMID 23264745
- ABCA1 (ATP binding cassette subfamily A member 1): ExTRI, GEREDB; PMID 14560020
- STRA6 (signaling receptor and transporter of retinol STRA6): ExTRI, NTNU curated; PMID 23264745
- TIE1 (tyrosine kinase with immunoglobulin like and EGF like domains 1): ExTRI, GEREDB; PMID 18439490
- BGLAP (bone gamma-carboxyglutamate protein): GEREDB, TRRUST; PMID 9113387
- ICAM1 (intercellular adhesion molecule 1): TRRUST; PMID 1355009

Repressed targets (3):
- KRT5 (keratin 5): GEREDB; PMID 10805076
- NANOG (Nanog homeobox): GEREDB; PMID 17442571
- POU5F1 (POU class 5 homeobox 1): GEREDB; PMID 17442571

Targets with no sign in the literature, counted as activated by default (30):
- ACAN (aggrecan): GEREDB; PMID 19389355
- CNR1 (cannabinoid receptor 1): GEREDB; PMID 20410309
- CRABP2 (cellular retinoic acid binding protein 2): ExTRI; PMID 23264745
- CYP19A1 (cytochrome P450 family 19 subfamily A member 1): ExTRI, NTNU curated, TRRUST; PMID 11973645
- CYP26A1 (cytochrome P450 family 26 subfamily A member 1): GEREDB; PMID 9442090
- DLEU7 (deleted in lymphocytic leukemia 7): ExTRI; PMID 23264745
- DUSP1 (dual specificity phosphatase 1): GEREDB; PMID 12186877
- EGFR (epidermal growth factor receptor): GEREDB; PMID 1515368
- FGFR1 (fibroblast growth factor receptor 1): ExTRI; PMID 23264745
- FOLR2 (folate receptor beta): HTRI; PMID 12543860
- FOXC1 (forkhead box C1): IntAct; PMID 25303530
- GPRC5A (G protein-coupled receptor class C group 5 member A): HTRI; PMID 19279407
- GREB1 (growth regulating estrogen receptor binding 1): IntAct; PMID 25303530
- HOXA1 (homeobox A1): ExTRI, TFactS; PMID 20231276, 21087926
- IVL (involucrin): ExTRI, NTNU curated; PMID 9058591
- KDM1A (lysine demethylase 1A): ExTRI; PMID 20713442
- LAMB1 (laminin subunit beta 1): ExTRI; PMID 2556699
- LRAT (lecithin retinol acyltransferase): ExTRI; PMID 18652909
- ME3 (malic enzyme 3): ExTRI; PMID 23264745
- MMP11 (matrix metallopeptidase 11): ExTRI; PMID 10075839
- PAM (peptidylglycine alpha-amidating monooxygenase): ExTRI; PMID 7891690
- RARA (retinoic acid receptor alpha): ExTRI; PMID 1650576, 17291686
- RARB (retinoic acid receptor beta): ExTRI, TRRUST; PMID 10075839, 10929206, 1310259, 1650576
- RBP1 (retinol binding protein 1): TFactS; PMID 9234931
- RBP2 (retinol binding protein 2): ExTRI, NTNU curated; PMID 8015546
- RET (ret proto-oncogene): ExTRI; PMID 18439490
- SPARC (secreted protein acidic and cysteine rich): ExTRI; PMID 8105479
- STRA8 (stimulated by retinoic acid 8): ExTRI; PMID 23264745
- THBD (thrombomodulin): TRRUST; PMID 11036068
- TSLP (thymic stromal lymphopoietin): GEREDB; PMID 16880407
